Text mining of the figure suggests these Homo sapiens genes: MAPK3, KRAS, NRAS, MAPK1, HRAS, RAF1, MAP2K1, BRAF, MAP2K2, ARAF

Caption: The RAS-RAF-MEK-ERK signalling pathway. RTK, receptor tyrosine kinase; MEK, mitogen-activated protein kinase kinase; ERK, extracellular signal-regulated kinase
Paper: BRAF mutant non-small cell lung cancer and treatment with BRAF inhibitors. José Miguel Sánchez-Torres, et al. Transl Lung Cancer Res. 2013 Jun;2(3):244-250. PMC4367599, F1
Pathway figure: RAS-RAF-MEK-ERK signalling pathway
